all-trans-5,6-Epoxyretinoic acid (cpd16478) in ModelSEED biochemistry

formula C20H27O3, charge -1, mass 315.0; SMILES CC(/C=C/C12OC1(C)CCCC2(C)C)=C\C=C\C(C)=C\C(=O)[O-]; InChIKey KEEHJLBAOLGBJZ-WEDZBJJJSA-M

Synonyms: (2E,4E,6E,8E)-3,7-dimethyl-9-(2,2,6-trimethyl-7-oxabicyclo[4.1.0]heptan-1-yl)nona-2,4,6,8-tetraenoate; all-trans-5,6-Epoxy-5,6-dihydroretinoic acid; all-trans-5,6-epoxyretinoate

KEGG C16680; ChEBI 139183

Formed in:
- NADPH + O2 + H+ + Tretin M => H2O + NADP + all-trans-5,6-Epoxyretinoic acid (rxn11901, EC 1.14.14.1)
- O2 + Tretin M + reduced [NADPH--hemoprotein reductase] <=> H2O + H+ + all-trans-5,6-Epoxyretinoic acid + oxidized [NADPH--hemoprotein reductase] (rxn53983)
Consumed in:
- UDPglucuronate + all-trans-5,6-Epoxyretinoic acid <=> UDP + all-trans-5,6-epoxyretinoyl-1-O-(beta-D-glucuronate) (rxn53966)